Reactions of a pathway with the enzymes measured for them
1. ATP + L-Aspartate + L-Citrulline <-> Diphosphate + AMP + N(omega)-(L-Arginino)succinate
   argininosuccinate synthase (EC 6.3.4.5): Bos taurus ASS1 (P14568); Homo sapiens ASS1 (P00966); Rattus norvegicus; Sus scrofa
   inhibitors (-): ADP
2. ATP + L-Citrulline + 3-Nitro-2-aminopropionate <-> Diphosphate + AMP + N(omega)-(L-Arginino)nitronate
   argininosuccinate synthase (EC 6.3.4.5): Bos taurus
3. N(omega)-(L-Arginino)succinate <-> L-Arginine + Fumarate
   argininosuccinate lyase (EC 4.3.2.1): Anas platyrhynchos ASL1 (P24057), ASL2 (P24058); Bos taurus ASL (Q3SZJ0); Chlamydomonas reinhardtii ARG7 (P22675); Homo sapiens ASL (P04424); Rattus norvegicus Asl (P20673); Sus scrofa
   inhibitors (-): Citrulline
4. H2O + L-Arginine <-> L-Ornithine + Urea
   arginase (EC 3.5.3.1): Bacillus brevis rocF (Q7M0Z3); Bacillus caldovelox rocF (P53608); Bos taurus ARG1 (Q2KJ64), ARG2 (Q58DL1); Cavia porcellus; Clarias batrachus; Gallus gallus; Genypterus maculatus; Glycine max; Helicobacter pylori HP_1399 (O25949); Homo sapiens ARG1 (P05089), ARG2 (P78540); Macaca fascicularis; Meriones shawi; Mus musculus Arg1 (Q61176); Neurospora crassa aga-1 (P33280); Oryza sativa; Plasmodium falciparum ARG (Q8WPZ7); Rana hexadactyla; Rattus norvegicus Arg2 (O08701), Arg1 (P07824); Saccharomyces cerevisiae CAR1 (P00812); Squalus acanthias; Sus scrofa ARG1 (Q95JC8); Xenopus laevis arg1 (P30759)
   guanidinobutyrase (EC 3.5.3.7): Tinca tinca
   activators (+): Co2+; Mn2+; Ni2+; TGF-beta
   inhibitors (-): (2S)-2-Amino-5-(4,5-dihydro-1H-imidazol-2-ylamino)pentanoic acid; Acetyl hydroxamate; Adenine; Adenosine; Borate; Cytidine; Cytosine; D-Arginine; Diethyl pyrocarbonate; Ethylenediaminetetraacetic acid; Guanidium chloride; Isoleucine; L-Citrulline; L-Isoleucine; L-Leucine; L-Lysine; L-Norvaline; L-Ornithine; L-Proline; L-Valine; Leucine; Lysine; N(omega)-Allyl-L-arginine; N(omega)-Hydroxy-L-arginine; N(omega)-Methoxy-L-arginine; N(omega)-amino-L-Arginine; N(omega)-methyl-L-Arginine; N-(omega)-Hydroxyarginine; N2-Bromoacetyl-L-ornithine; NH4+; Phosphate; Urate; Valine; delta-Guanidinovaleric acid; trans-Cyclohexyl-L-arginine
   cofactors: Mn2+
5. L-Ornithine + Carbamoyl phosphate <-> Phosphate + L-Citrulline
   ornithine carbamoyltransferase (EC 2.1.3.3): Agrobacterium tumefaciens argF (Q8UI70); Bacillus subtilis argF (P18186); Bos taurus OTC (Q9N1U7); Caretta caretta; Enterococcus faecalis ptcA (Q837U7), arcB (Q839Q5); Escherichia coli argI (P04391), argF (P06960); Gallus gallus OTC (Q9YHY9); Homo sapiens OTC (P00480); Moritella abyssi argF (Q9K4Y9); Mycobacterium smegmatis; Mycoplasma arthritidis; Nocardia lactamdurans; Pseudomonas aeruginosa arcB (P08308), argF (P11724); Pseudomonas putida arcB (P11727); Pseudomonas syringae phaseolicola argF (Q02047); Rattus norvegicus Otc (P00481); Saccharomyces cerevisiae; Salmonella typhimurium argI (Q08016); Stenella sp.; Streptomyces clavuligerus; Sus scrofa OTC (O19072); Thermus thermophilus argF (P96134); Trichomonas vaginalis
   putrescine carbamoyltransferase (EC 2.1.3.6): Enterococcus faecalis ptcA (Q837U7)
   activators (+): 1,3-Diaminoguanidine; AMP; Aminoguanidine; Ethylguanidine; Guanidinoethanol; Guanidium chloride; Guanylurea; Nitroguanidine; Phosphate; Propylguanidine; Urea
   inhibitors (-): 2-Amino-5-hydroxyvaleric acid; Arginine; Arsenate; Asparagine; Canavanine; Diaminobutyric acid; Glycine; Isoleucine; L-2,4-Diaminobutanoate; L-Alanine; L-Allylglycine; L-Arginine; L-Glutamine; L-Histidine; L-Homoarginine; L-Isoleucine; L-Leucine; L-Methionine; L-Norvaline; L-Valine; L-alpha-Aminobutyrate; Leucine; Lysine; Methionine; N(delta)-(Phosphonoacetyl)-L-ornithine; N-Phosphonoacetyl-L-ornithine; Norvaline; Pyridoxal phosphate; Serine; Spermidine; Valine; alpha-Aminobutyrate
6. 2 ATP + H2O + CO2 + NH3 <-> 2 ADP + Phosphate + Carbamoyl phosphate
   carbamoyl-phosphate synthase (ammonia) (EC 6.3.4.16): Homo sapiens CPS1 (P31327); Rattus norvegicus; Sus scrofa
   carbamoyl-phosphate synthase (glutamine-hydrolysing) (EC 6.3.5.5): Escherichia coli carB (P00968), carA (P0A6F1); Geobacillus stearothermophilus carA (P54324), carB (Q9ZB63)
   activators (+): N-Acetyl-L-glutamate
   cofactors: Mg2+

Pathway: Insulin signaling pathway (SABIO-RK).